Automatic matches of the figure's words to Homo sapiens gene names (unchecked): MFAP1

Caption: Putative biosynthetic pathway leading to the aglycon N-(m,p-dihydroxycinnamoyl)taurine.
Paper: Genes and Enzymes Involved in Caffeic Acid Biosynthesis in the Actinomycete Saccharothrix espanaensis. Martin Berner, et al. J Bacteriol. 2006 Apr;188(7):2666-2673. PMC1428420, F4
Pathway figure: Putative biosynthetic pathway leading to the aglycon N-(m,p-dihydroxycinnamoyl)taurine
